Ligand: cannabinor
Type: synthetic organic

Targets:
- CB2 receptor [CNR2] (agonist; pKi 7.8; human; PMID 20207474)
- CB2 receptor [CNR2] (agonist; pEC50 7.8; human; PMID 20207474)
- CB2 receptor [Cnr2] (agonist; pKi 7.9; rat; PMID 20207474)